Organism: Homo sapiens
Location: Membrane; Multi-pass membrane protein
General function: Involved in calmodulin binding
Specific function: Forms a voltage-independent potassium channel activated by intracellular calcium. Activation is followed by membrane hyperpolarization. Thought to regulate neuronal excitability by contributing to the slow component of synaptic afterhyperpolarization. The channel is blocked by apamin
Domains: Ion_trans_2 (PF07885), CaMBD (PF02888), SK_channel (PF03530)

## Associated metabolites
Calcium; Miconazole (PMID 8760033, 1376313)

## Gene Ontology
Component: cell part; membrane; membrane part; intrinsic to membrane; integral to membrane
Function: small conductance calcium-activated potassium channel activity; binding; calcium-activated potassium channel activity; calcium activated cation channel activity; cation channel activity; ion channel activity; ion transmembrane transporter activity; substrate-specific transmembrane transporter activity; transmembrane transporter activity; calmodulin binding; transporter activity; protein binding
Process: cation transport; ion transport; transport; monovalent inorganic cation transport; potassium ion transport; establishment of localization

## References
PMID 15489334, PMID 18187866, PMID 8781233, PMID 10516439

Protein: Small conductance calcium-activated potassium channel protein 1 (gene KCNN1, UniProt Q92952, HMDBP07757, locus 19p13.1); also called KCa2.1, SK1, SKCa 1, SKCa1